Feminisation or incomplete development, Primary and accessory male sex organs
Key event 240, AOP-Wiki

Level of organisation: Organ
Organ: male reproductive system
Component: process developmental process (GO:0032502), object male reproductive organ (UBERON:0003135), action arrested
Upstream events: Altered, Transcription of genes by the androgen receptor; Alteration, Wnt pathway
Downstream events: N/A, Impairment of reproductive capacity

Part of:
- Androgen receptor antagonism leading to adverse effects in the male foetus (mammals) (AOP 19, as key event)